RHEA:35675: tetradecanoyl-CoA + L-serine + H(+) = 3-oxohexadecasphinganine + CO2 + CoA

Left side:
- tetradecanoyl-CoA [myristoyl-CoA(4−)]: CHEBI:57385; formula C35H58N7O17P3S, charge -4; SMILES CCCCCCCCCCCCCC(=O)SCCNC(=O)CCNC(=O)[C@H](O)C(C)(C)COP(=O)([O-])OP(=O)([O-])OC[C@H]1O[C@@H](n2cnc3c(N)ncnc32)[C@H](O)[C@@H]1OP(=O)([O-])[O-]
- L-serine [L-serine zwitterion]: CHEBI:33384; formula C3H7NO3, charge 0; SMILES [NH3+][C@@H](CO)C(=O)[O-]
- H(+) [hydron]: CHEBI:15378; formula H, charge 1; SMILES [H+]
Right side:
- 3-oxohexadecasphinganine [3-dehydrohexadecasphinganine(1+)]: CHEBI:71007; formula C16H34NO2, charge 1; SMILES CCCCCCCCCCCCCC(=O)[C@@H]([NH3+])CO
- CO2 [carbon dioxide]: CHEBI:16526; formula CO2, charge 0; SMILES O=C=O
- CoA [coenzyme A(4−)]: CHEBI:57287; formula C21H32N7O16P3S, charge -4; SMILES CC(C)(COP(=O)([O-])OP(=O)([O-])OC[C@H]1O[C@@H](n2cnc3c(N)ncnc32)[C@H](O)[C@@H]1OP(=O)([O-])[O-])[C@@H](O)C(=O)NCCC(=O)NCCS
Reaction SMILES (left to right): CCCCCCCCCCCCCC(=O)SCCNC(=O)CCNC(=O)[C@H](O)C(C)(C)COP(=O)([O-])OP(=O)([O-])OC[C@H]1O[C@@H](N2C=NC3=C2N=CN=C3N)[C@H](O)[C@@H]1OP(=O)([O-])[O-].[NH3+][C@@H](CO)C(=O)[O-].[H+]>>CCCCCCCCCCCCCC(=O)[C@@H]([NH3+])CO.O=C=O.CC(C)(COP(=O)([O-])OP(=O)([O-])OC[C@H]1O[C@@H](N2C=NC3=C2N=CN=C3N)[C@H](O)[C@@H]1OP(=O)([O-])[O-])[C@@H](O)C(=O)NCCC(=O)NCCS
Status: approved, chemically balanced.

Enzymes curated in Swiss-Prot (9 proteins, 7 organisms):
- Homo sapiens (Human): SPTLC1, Serine palmitoyltransferase 1 (O15269; physiological direction left-to-right; experimental; PMID:19416851); SPTLC3, Serine palmitoyltransferase 3 (Q9NUV7; physiological direction left-to-right; experimental; PMID:19416851, PMID:19648650)
- Bos taurus (Bovine): SPTLC1, Serine palmitoyltransferase 1 (Q3MHG1; physiological direction left-to-right; by similarity)
- Cricetulus griseus (Chinese hamster) (Cricetulus barabensis griseus): SPTLC1, Serine palmitoyltransferase 1 (O54695; physiological direction left-to-right; by similarity)
- Macaca fascicularis (Crab-eating macaque) (Cynomolgus monkey): SPTLC1, Serine palmitoyltransferase 1 (Q60HD1; physiological direction left-to-right; by similarity)
- Mus musculus (Mouse): Sptlc1, Serine palmitoyltransferase 1 (O35704; physiological direction left-to-right; by similarity); Sptlc3, Serine palmitoyltransferase 3 (Q8BG54; physiological direction left-to-right; by similarity)
- Pongo abelii (Sumatran orangutan) (Pongo pygmaeus abelii): SPTLC1, Serine palmitoyltransferase 1 (Q5R9T5; physiological direction left-to-right; by similarity)
- Rattus norvegicus (Rat): Sptlc1, Serine palmitoyltransferase 1 (D4A2H2; physiological direction left-to-right; by similarity)

Literature: PMID:19648650, PMID:19416851
